Pathway figure: Activation of LOX from ferrous to the active ferric species by reaction with fatty acid hydroperoxide (LOOH)
Paper: On the Role of Molecular Oxygen in Lipoxygenase Activation. Yuxiang Zheng, et al. J Biol Chem. 2010 Dec 17;285(51):39876-39887. PMC3000969, F12

Caption: Activation of LOX from ferrous to the active ferric species by reaction with fatty acid hydroperoxide (LOOH). The initial fatty acid alkoxyl radical intermediate rearranges to an enzyme-associated epoxyallylic radical intermediate, Fe(III)-OH[L(O)•]. This enzyme-intermediate complex can cycle back to the free ferrous LOX giving epoxyalcohol product via the hydroperoxide isomerase “oxygen rebound” pathway or dissociate, resulting in the free ferric LOX available for dioxygenase catalysis. Dissociation is facilitated by reaction with O2, giving an epoxyallylic peroxy radical L(O)-OO• that cannot react with Fe(III)-OH, will thus leave the enzyme, and will be reduced in the solution to the epoxyallylic hydroperoxide products we identified (products I and II in ). Spontaneous dissociation, almost absent with eLOX3, but more prominent with soybean LOX-1 or A451G eLOX3, under anaerobic conditions can also lead to enzyme oxidation, with the dissociated epoxyallylic radical undergoing nonenzymatic transformations in the solution to various products, including fatty acid dimers.
